Caption: Blue light (BL) excites succinate dehydrogenase (complex II) in electron transport chain, which interacts with molecular oxygen to generate ROS. ROS inactivates ChrR, the anti-σE factor. Dissociated σE associates with core RNAP, and corresponding RNAP holoenzyme activates PσE, promoter of the regulatory ChrR-σE operon. σE regulates expression levels of 159 genes. Also, ROS interacts with MerR, and suppresses or enhances expression levels of 63 genes includes its own gene. Ovals depict protein factors, short arrows show genes or operons, solid arrows and blunt-ended lines indicate positive and negative regulation, respectively.
Paper: MerR and ChrR mediate blue light induced photo-oxidative stress response at the transcriptional level in Vibrio cholerae. Mehmet Tardu, et al. Sci Rep. 2017;7:40817. PMC5241685, F7
Pathway figure: MerR and ChrR mediate blue light induced photo-oxidative stress response at the transcriptional level in Vibrio cholerae
